Slc36a2 (MGI:MGI:1891430)
Organism: Mus musculus
Type: Gene Ontology causal activity model

Annotated activities:
- Slc36a2 has L-alanine transmembrane transporter activity [PMID 11959859]
- Slc36a2 has L-proline transmembrane transporter activity [PMID 11959859]
- Slc36a2 has amino acid:proton symporter activity [PMID 11959859]
- Slc36a2 has glycine transmembrane transporter activity [PMID 11959859]
- Slc36a2 acts causally upstream of or within glycine transport [PMID 11959859]
- Slc36a2 acts causally upstream of or within proton transmembrane transport [PMID 11959859]
- Slc36a2 acts causally upstream of or within proline transport [PMID 11959859]
- Slc36a2 acts causally upstream of or within L-alanine transport [PMID 11959859]
- Slc36a2 has not L-tyrosine transmembrane transporter activity [PMID 11959859]
Other statements:
- Slc36a2 (located in plasma membrane) [PMID 11959859]